L-arginine biosynthesis in Psychrobacter arcticus (strain DSM 17307 / VKM B-2377 / 273-4)

Class: Amino-acid biosynthesis

Sub-pathway: L-arginine from L-ornithine and carbamoyl phosphate
Step 1 of 3: Ornithine carbamoyltransferase, gene argF (Psyc_0957), UniProt Q4FT48, EC 2.1.3.3
  carbamoyl phosphate + L-ornithine = L-citrulline + phosphate + H(+) [RHEA:19513]
  Location: Cytoplasm
  Evidence for the pathway: by sequence model
Step 2 of 3: Argininosuccinate synthase, gene argG (Psyc_1631), UniProt Q4FR79, EC 6.3.4.5
  L-citrulline + L-aspartate + ATP = 2-(N(omega)-L-arginino)succinate + AMP + diphosphate + H(+) [RHEA:10932]
  Location: Cytoplasm
  Evidence for the pathway: by sequence model
Step 3 of 3: Argininosuccinate lyase, gene argH (Psyc_0088), UniProt Q4FVJ6, EC 4.3.2.1
  2-(N(omega)-L-arginino)succinate = fumarate + L-arginine [RHEA:24020]
  Location: Cytoplasm
  Evidence for the pathway: by sequence model

Sub-pathway: L-ornithine and N-acetyl-L-glutamate from L-glutamate and N(2)-acetyl-L-ornithine (cyclic)
Step 1 of 1: Arginine biosynthesis bifunctional protein ArgJ, gene argJ (Psyc_1198), UniProt Q4FSF9, EC 2.3.1.35, 2.3.1.1
  N(2)-acetyl-L-ornithine + L-glutamate = N-acetyl-L-glutamate + L-ornithine [RHEA:15349]
  L-glutamate + acetyl-CoA = N-acetyl-L-glutamate + CoA + H(+) [RHEA:24292]
  Location: Cytoplasm
  Evidence for the pathway: by sequence model

Sub-pathway: N(2)-acetyl-L-ornithine from L-glutamate
Step 1 of 4: Arginine biosynthesis bifunctional protein ArgJ, gene argJ (Psyc_1198), UniProt Q4FSF9, EC 2.3.1.35, 2.3.1.1
  N(2)-acetyl-L-ornithine + L-glutamate = N-acetyl-L-glutamate + L-ornithine [RHEA:15349]
  L-glutamate + acetyl-CoA = N-acetyl-L-glutamate + CoA + H(+) [RHEA:24292]
  Location: Cytoplasm
  Function: Catalyzes two activities which are involved in the cyclic version of arginine biosynthesis: the synthesis of N-acetylglutamate from glutamate and acetyl-CoA as the acetyl donor, and of ornithine by transacetylation between N(2)-acetylornithine and glutamate.
  Evidence for the pathway: by sequence model
Step 2 of 4: Acetylglutamate kinase, gene argB (Psyc_0579), UniProt Q4FU68, EC 2.7.2.8
  N-acetyl-L-glutamate + ATP = N-acetyl-L-glutamyl 5-phosphate + ADP [RHEA:14629]
  Location: Cytoplasm
  Evidence for the pathway: by sequence model
Step 3 of 4: N-acetyl-gamma-glutamyl-phosphate reductase, gene argC (Psyc_1501), UniProt Q4FRK9, EC 1.2.1.38
  N-acetyl-L-glutamate 5-semialdehyde + phosphate + NADP(+) = N-acetyl-L-glutamyl 5-phosphate + NADPH + H(+) [RHEA:21588]
  Location: Cytoplasm
  Function: Catalyzes the NADPH-dependent reduction of N-acetyl-5-glutamyl phosphate to yield N-acetyl-L-glutamate 5-semialdehyde.
  Evidence for the pathway: by sequence model
